# Congenital Disorders of Glycosylation
Organism: Homo sapiens
Source: DisGeNet, disease

Members (97):
- ALG11, ALG12, ALG13, ALG14, ALG2, ALG3, ALG6, ALG8, ALG9, ATP6AP1, ATP6V0A2, B3GALNT2, B3GALT6, B3GAT3, B3GLCT, B4GALT1, B4GALT7, C1GALT1C1, CAD, CHST14, CHST3, CHST6, CHSY1, COG1, COG2, COG4, COG5, COG6, COG7, COG8, CRPPA, DDOST, DHDDS, DOLK, DPAGT1, DPM1, DPM2, DPM3, EXT1, EXT2, FKRP, FKTN, GALNT12, GALNT3, GFPT1, GLS, GMPPB, GNE, GORAB, LARGE1
- LFNG, MAGT1, MAN1B1, MGAT2, MOGS, MPDU1, MPI, NGLY1, NUS1, PGAP2, PGAP3, PGM1, PGM3, PIGA, PIGL, PIGM, PIGN, PIGO, PIGT, PIGV, PIGW, PMM2, POMGNT1, POMGNT2, POMT1, POMT2, RFT1, SEC23B, SLC35A1, SLC35A2, SLC35A3, SLC35C1, SLC35D1, SLC39A8, SRD5A3, SSR4, ST3GAL3, ST3GAL5, STT3A, STT3B, TMEM165, TRAPPC11, TUSC3, VMA12, VMA22, XYLT1, XYLT2